Reaction: H2O + 1-Alkyl-2-acetyl-sn-glycero-3-phosphocholine <-> Acetate + 1-Organyl-2-lyso-sn-glycero-3-phosphocholine (SABIO-RK)
Pathways: Ether lipid metabolism; Glycerophospholipid metabolism; Metabolic pathways
KEGG Reaction: R04452
MetaNetX Reaction: MNXR145894
Rhea Reaction: 17779
MetaCyc Reaction: 3.1.1.47-RXN

Homo sapiens: 1-alkyl-2-acetylglycerophosphocholine esterase (EC 3.1.1.47), PLA2G7 (Q13093). Source: The Ile198Thr and Ala379Val variants of plasmatic PAF-acetylhydrolase impair catalytical activities and are associated with atopy and asthma (PMID 10733466).
  - 1-Alkyl-2-acetyl-sn-glycero-3-phosphocholine + H2O => 1-Organyl-2-lyso-sn-glycero-3-phosphocholine + Acetate; tissue plasma; rate law Michaelis-Menten; recombinant; Vmax 0.003 ± 0.0003333 l g^-1 s^-1, concentration(1-Alkyl-2-acetyl-sn-glycero-3-phosphocholine) 1e-06 to 0.0001 M, Km(1-Alkyl-2-acetyl-sn-glycero-3-phosphocholine) 7e-06 ± 2e-06 M
  - H2O + 1-Alkyl-2-acetyl-sn-glycero-3-phosphocholine => 1-Organyl-2-lyso-sn-glycero-3-phosphocholine + Acetate; tissue plasma; rate law Michaelis-Menten; recombinant; Km(1-Alkyl-2-acetyl-sn-glycero-3-phosphocholine) 9e-06 ± 2e-06 M, concentration(1-Alkyl-2-acetyl-sn-glycero-3-phosphocholine) 1e-06 to 0.0001 M, Vmax 0.003233 ± 0.0003333 l g^-1 s^-1
  - 1-Alkyl-2-acetyl-sn-glycero-3-phosphocholine + H2O => 1-Organyl-2-lyso-sn-glycero-3-phosphocholine + Acetate; tissue plasma; rate law Michaelis-Menten; recombinant; Km(1-Alkyl-2-acetyl-sn-glycero-3-phosphocholine) 4.2e-05 ± 2e-06 M, Vmax 0.003 ± 0.0003333 l g^-1 s^-1, concentration(1-Alkyl-2-acetyl-sn-glycero-3-phosphocholine) 1e-06 to 0.0001 M
  - H2O + 1-Alkyl-2-acetyl-sn-glycero-3-phosphocholine => 1-Organyl-2-lyso-sn-glycero-3-phosphocholine + Acetate; tissue plasma; rate law Michaelis-Menten; recombinant; Vmax 0.003967 ± 0.0003333 l g^-1 s^-1, concentration(1-Alkyl-2-acetyl-sn-glycero-3-phosphocholine) 1e-06 to 0.0001 M, Km(1-Alkyl-2-acetyl-sn-glycero-3-phosphocholine) 1.4e-05 ± 2e-06 M
  - 1-Alkyl-2-acetyl-sn-glycero-3-phosphocholine + H2O => 1-Organyl-2-lyso-sn-glycero-3-phosphocholine + Acetate; tissue plasma
  - H2O + 1-Alkyl-2-acetyl-sn-glycero-3-phosphocholine => Acetate + 1-Organyl-2-lyso-sn-glycero-3-phosphocholine; tissue plasma